Text mining of the figure suggests these Homo sapiens genes: MCU, PPID, PLN, TNC, CAV1, CAV2, CAV3, BCR, CD38

Caption: Red boxes, genes up-regulated in the musk secreting season; green boxes, genes down-regulated in the musk secreting season; blue boxes, genes that were both up- and down-regulated.
Paper: Transcriptome analysis of muskrat scented glands degeneration mechanism. Yimeng Li, et al. PLoS One. 2017;12(5):e0176935. PMC5417569, Fig 5
Pathway figure: Transcriptome analysis of muskrat scented glands degeneration mechanism
